MNXR194100: [1-hydroxy-2-(trimethylamino)ethyl]phosphonate dioxygenase (glycine-betaine-forming)

Reaction: [(1R)-1-hydroxy-2-(trimethylamino)ethyl]phosphonate + O2 = 2 H(+) + glycine betaine + phosphate
Mass and charge balanced.
EC numbers: 1.13.11.90 ([1-hydroxy-2-(trimethylamino)ethyl]phosphonate dioxygenase (glycine-betaine-forming))

The same reaction in each source database:
- MetaCyc RXN-21276: (1R)-(1-hydroxy-2-trimethylamino)ethylphosphonate + dioxygen => glycine betaine + phosphate + 2 H+
- Rhea 63192: [(1R)-1-hydroxy-2-(trimethylamino)ethyl]phosphonate + O2 = glycine betaine + phosphate + 2 H(+)
